MNXR104185: Galactose/N-acetylglucosamine 6-O-sulfotransferase, Golgi apparatus

Reaction: adenosine 3',5'-bisphosphate + Keratan sulfate I biosynthesis, precursor 26 = 3'-phosphoadenylyl sulfate + Keratan sulfate I biosynthesis, precursor 25
Not balanced or not checked.

The same reaction in each source database:
- BiGG S6T11g (Galactose/N-acetylglucosamine 6-O-sulfotransferase, Golgi apparatus): H+ + Keratan sulfate I biosynthesis, precursor 26 + Adenosine 3',5'-bisphosphate = Keratan sulfate I biosynthesis, precursor 25 + 3'-Phosphoadenylyl sulfate
